MNXR195995: S-adenosyl-L-methionine:isoliquiritigenin 2'-O-methyltransferase

Reaction: S-adenosyl-L-homocysteine (MNXM1102167) + H(+) (MNXM1) + 2'-O-methylisoliquiritigenin (MNXM4263) = isoliquiritigenin (MNXM1106769) + S-adenosyl-L-methionine (MNXM1363767)
Mass and charge balanced.
Compounds:
- S-adenosyl-L-homocysteine (MNXM1102167; chebi:57856), C14H20N6O5S, charge 0, SMILES NC1=NC=NC2=C1N=CN2[C@@H]1O[C@H](CSCC[C@H]([NH3+])C(=O)[O-])[C@@H](O)[C@H]1O
- H(+) (MNXM1; mnx:PROTON), H, charge 1, SMILES [H+]
- 2'-O-methylisoliquiritigenin (MNXM4263; chebi:519567), C16H14O4, charge 0, SMILES COC1=C(C(=O)/C=C/C2=CC=C(O)C=C2)C=CC(O)=C1
- isoliquiritigenin (MNXM1106769; chebi:310312), C15H12O4, charge 0, SMILES O=C(/C=C/C1=CC=C(O)C=C1)C1=C(O)C=C(O)C=C1
- S-adenosyl-L-methionine (MNXM1363767; chebi:59789), C15H23N6O5S, charge 1, SMILES C[S+](CC[C@H]([NH3+])C(=O)[O-])C[C@H]1O[C@@H](N2C=NC3=C2N=CN=C3N)[C@H](O)[C@@H]1O
EC numbers: 2.1.1.154 (isoliquiritigenin 2'-O-methyltransferase)

The same reaction in each source database:
- KEGG R07242 (S-adenosyl-L-methionine:isoliquiritigenin 2'-O-methyltransferase): S-Adenosyl-L-methionine + Isoliquiritigenin <=> S-Adenosyl-L-homocysteine + 2'-O-Methylisoliquiritigenin
- MetaCyc RXN-3501: S-adenosyl-L-methionine + isoliquiritigenin => H+ + 2'-O-methylisoliquiritigenin + S-adenosyl-L-homocysteine
- Rhea 21608: isoliquiritigenin + S-adenosyl-L-methionine = 2'-O-methylisoliquiritigenin + S-adenosyl-L-homocysteine + H(+)
- ModelSEED rxn05009 (S-adenosyl-L-methionine:isoliquiritigenin 2'-O-methyltransferase; CHMT; R07242; chalcone OMT; isoliquiritigenin 2'-O-methyltransferase): S-Adenosyl-L-methionine + Isoliquiritigenin = S-Adenosyl-homocysteine + H+ + 2'-O-Methylisoliquiritigenin
